aromatic glucosinolate activation

Organisms with evidence: Lepidium sativum
Source: PlantCyc 17.0

Identifier: PWY-6684
Pathway class: Glucosinolate Activation
Expected taxonomic range: Brassicales
References: PMID 17139450

Summary:
General Background Glucosinolates are 1-thio-beta-D-glucosides. They are found prominently in the order Capparales, which include cabbage, mustard, oilseed rape, broccoli, and the model plant Arabidopsis. In addition to be responsible for the typical sharp taste and odor of many glucosinolate-producing plants, glucosinolates play an important role in plant defense. In plant herbivore defense, glucosinolates are hydrolyzed and broken down to toxic compounds by the myrosinase system. Myrosinases are S-glycosidases. They are the only known S-glycosidases. Isothiocyanate, automatically formed from the myrosinase product glucosinolate aglycone (thiohydroximate-O-sulfate), is bioactive. It has been shown to have antimicrobial and insecticidal activities. In addition to isothiocyanate, in the presence of specific plant proteins, glucosinolate hydrolysis products are diverted away from isothiocyanate. Epithiospecifier proteins (ESPs), previously characterized, are responsible for the formation simple nitrile or epithionitrile, depending on the structure of the parent glucosinolate (see glucosinolate breakdown). Recently, a thiocyanate-forming protein (TFP) has been cloned and characterized, which can divert glucosinolate hydrolysis to organic thiocyanate formation [PMID 17139450]. In contrast to isothiocyanates, the ecological roles of nitriles and thiocyanates formed in the ESP/TSP system is still unclear. They are more likely to be involved in defense responses against insect herbivores rather than in those against pathogens (reviewed in ). About This Pathway The production of organic thiocyanate upon glucosinolate hydrolysis is restricted to only a few plant species. Besides, only a few glucosinolates, namely benzylglucosinolate, allylglucosinolate and 4-methylthiobutylglucosinolate can be converted to organic thiocyanate by TFP. In Lepidium sativum, benzylglucosinolate is the major, if not only, glucosinolate found in the above-ground plant organs. Upon tissue damage, benzylglucosinolate is hydrolyzed to isothiocyanate, thiocyanate and simple nitrile. The formation of isothiocyanate from benzylglucosinolate aglycone is spontaneous, whereas the formation of thiocyanate and simple nitrile requires a thiocyanate-forming protein (TFP). TFP has been cloned from Lepidium sativum [PMID 17139450]. It shares 63-68% amino acid sequence identity with known epithiospecifier proteins (ESPs). The L. sativum TFP does not only catalyze thiocyanate and simple nitrile formation from benzylglucosinolate, but also the formation of simple nitrile and epithionitrile formation from ectopically supplied aliphatic glucosinolates [PMID 17139450].

Reactions in order:
1. glucotropaeolin + H2O => phenyl-N-(sulfonatooxy)methanimidothioate + D-glucopyranose + H+ (EC 3.2.1.147; RXN-12024)
   no enzyme is linked to this step in the database
2. phenyl-N-(sulfonatooxy)methanimidothioate => benzylisothiocyanate + sulfate (RXN-12027; spontaneous)
3. phenyl-N-(sulfonatooxy)methanimidothioate => benzylthiocyanate + sulfate (EC 4.8.1.7; RXN-12026)
   enzyme: thiocyanate forming protein [Lepidium sativum], encoded by TFP
   follows step 1
4. phenyl-N-(sulfonatooxy)methanimidothioate => phenylacetonitrile + sulfate + sulfur(0) (EC 4.8.1.5; RXN-12025)
   enzyme: thiocyanate forming protein [Lepidium sativum], encoded by TFP
   follows step 1

Genes (1): TFP
